# JAM3 interactions
KEGG network element N01958, Homo sapiens
Type: Reference

Definition:
(JAM2/3,CXADR,MAC1,(ITGAX+ITGB2),(ITGA5+ITGB3)) == JAM3 -> (PARD3/6+PRKCI),TJP1/2

Steps:
1. (JAM2/3,CXADR,MAC1,(ITGAX+ITGB2),(ITGA5+ITGB3)) ((JAM2, JAM3), CXADR, (ITGAM, ITGB2), ITGAX+ITGB2, ITGA5+ITGB3) forms a complex with JAM3.
2. JAM3 activates (PARD3/6+PRKCI),TJP1/2 ((PARD3, PARD6A, PARD6B, PARD6G)+PRKCI), (TJP1, TJP2).

Genes:
- JAM2; junctional adhesion molecule 2 (GeneID 58494)
- JAM3; junctional adhesion molecule 3 (GeneID 83700)
- CXADR; CXADR cell adhesion molecule (GeneID 1525)
- ITGAM; integrin subunit alpha M (GeneID 3684)
- ITGB2; integrin subunit beta 2 (GeneID 3689)
- ITGAX; integrin subunit alpha X (GeneID 3687)
- ITGA5; integrin subunit alpha 5 (GeneID 3678)
- ITGB3; integrin subunit beta 3 (GeneID 3690)
- PARD3; par-3 family cell polarity regulator (GeneID 56288)
- PARD6A; par-6 family cell polarity regulator alpha (GeneID 50855)
- PARD6B; par-6 family cell polarity regulator beta (GeneID 84612)
- PARD6G; par-6 family cell polarity regulator gamma (GeneID 84552)
- PRKCI; protein kinase C iota (GeneID 5584)
- TJP1; tight junction protein 1 (GeneID 7082)
- TJP2; tight junction protein 2 (GeneID 9414)

Network maps:
- IgSF CAM signaling (nt06546)

Pathways:
- IGSF CAM signaling (hsa04517)

References:
- Garrido-Urbani S et al. Tight junction dynamics: the role of junctional adhesion molecules (JAMs). Cell Tissue Res 355:701-15 (2014) doi:10.1007/s00441-014-1820-1
- Wibbe N and Ebnet K. Cell Adhesion at the Tight Junctions: New Aspects and New Functions. Cells 12:cells12232701 (2023) doi:10.3390/cells12232701
- Ebnet K. Junctional Adhesion Molecules (JAMs): Cell Adhesion Receptors With Pleiotropic Functions in Cell Physiology and Development. Physiol Rev 97:1529-1554 (2017) doi:10.1152/physrev.00004.2017
